# The ATP-gated P2X Receptor Cation Channel (P2X Receptor) Family (TC 1.A.7)

Transporter Classification Database family. Class 1: Channels/Pores; subclass 1.A: α-Type Channels. Superfamily: Receptor ENaC/P2X Superfamily.

Members of the P2X Receptor family respond to ATP, a functional neurotransmitter released by exocytosis from many types of neurons. They have been placed into seven groups (P2X1 - P2X7) based on their pharmacological properties. These channels, which function at neuron-neuron and neuron-smooth muscle junctions, may play roles in the control of blood pressure and pain sensation. Their structural-fuctional relationships have been examined (Mager et al. 2004), and they are expressed throughout the body, mediating a multitude of functions, including muscle contraction, neuronal excitability and bone formation (Vial et al. 2004). They may function in lymphocyte and platelet physiology. They are found only in eukaryotes. Their ATP binding sites are extracellular and involve residues near ile-67. ATP binding causes the channel to go from the closed to the open state (Kracun et al., 2010). The intracellular amino terminus plays a dominant role in desensitization of P2X receptor ion channels (Allsopp and Evans, 2011). Activation and regulation of purinergic P2X receptor channels has been reviewed by Caddou et al. (2011). The gating mechanism has been proposed (Du et al., 2012). The ion access pathway to the transmembrane pore in P2X receptor channels has been estimated (Kawate et al., 2011). P2X receptor channels show threefold symmetry in ionic charge selectivity and unitary conductance (Browne et al., 2011). The binding of ATP to trimeric P2X receptors (P2XR) causes an enlargement of the receptor extracellular vestibule, leading to opening of the cation-selective transmembrane pore, and specific roles of vestibule amino acid residues in receptor activation have been evaluated (Rokic et al. 2013).

The seven different P2X receptor types differ in their sensitivities to ATP and various ATP analogues as well as in their inactivation kinetics. ATP binding initially causes opening of the non-selective cation channel, allowing Ca2+ entry. Prolonged exposure of slowly inactivating forms to ATP leads to dilation of the pore, making it permeable to larger molecules (up to 1000 Da). Then it functions as a cytolytic pore that is permeable to organic cations such as ethidium and N-methyl-D-glucamine. Formation of this cytolytic pore is regulated by the C-terminal hydrophilic domain in at least one of these receptors (P2X7; Smart et al., 2003). The ion-conducting pathway is formed by three TMS 2 (TMS2) alpha-helices, each being provided by the three subunits of the trimer. P2X receptors are trimeric ATP-activated ion channels permeable to Na+, K+ and Ca+2. The seven P2X receptor subtypes are implicated in physiological processes that include modulation of synaptic transmission, contraction of smooth muscle, secretion of chemical transmitters and regulation of immune responses.

The zebrafish chalice-shaped, trimeric P2X(4) receptor (TC#1.A.7.1.4) is knit together by subunit-subunit contacts implicated in ion channel gating and receptor assembly. Extracellular domains, rich in beta-strands, have large acidic patches that may attract cations, through fenestrations, to vestibules near the ion channel. In the transmembrane pore, the 'gate' is defined by an approximately 8 Å slab of protein. There are three non-canonical, intersubunit ATP-binding sites. ATP binding may promote subunit rearrangement as well as ion channel opening (Kawate et al., 2009).

The P2X1 receptor is the dominant P2X type in smooth muscle neurons. P2X2/P2X3 heterooligomers mediate sensory signals in many other sensory neurons. P2X4 and P2X6 receptors are highly expressed in the central nervous system and probably form heterooligomers. P2X7 is expressed in cells of the immune system and of hematopoetic origin. These channels have a homo- or heterotrimeric architecture (Aschrafi et al., 2004). The carboxy termini influence the regulation of P2X1 receptors (Wen and Evans 2011). N,S-acetal juglone derivatives are inhibitors of the P2X7 receptor-promoted inflammatory response (Pacheco et al. 2023). Neurosteroids are positive and negative allosteric modulators of ligand-gated ion channels such as the P2X receptor (Sivcev et al. 2023). Subtype-specific ligand-binding and activation gating in homomeric and heteromeric P2X receptors have been described (Brünings et al. 2024). A subtype-specific pattern of ligand potency and efficacy on human P2X2, P2X3, and P2X2/3 receptors with distinct relations between binding and gaiting was observed. Given the high in vivo concentrations of Mg2+, the complex formed by Mg2+ and ATP emerges as an adequate ligand for P2X receptors (Brünings et al. 2024).

The proteins of the P2X Receptor family are quite similar in sequence, but they possess 380-1000 amino acyl residues per subunit with variability in length localized primarily to the C-terminal domains. They possess two transmembrane spanners, one about 30-50 residues from their N-termini, the other near residues 320-340. The extracellular receptor domains between these two spanners (typically of about 270 residues) are well conserved with several conserved glycyl residues and 10 conserved cysteyl residues. The hydrophilic C-termini vary in length. Like epithelial Na+ channel (ENaC) proteins (TC #1.A.6), they possess (a) N- and C-termini localized intracellularly, (b) two putative transmembrane spanners, (c) a large extracellular loop domain, and (d) many conserved extracellular cysteyl residues. P2X receptor channels are probably hetero- or homomultimers of several subunits and transport small monovalent cations (Me+ and Me++). Some transport Ca2+, and after prolonged exposure to ATP, various metabolites as noted above.

The three-dimensional structure of a P2X receptor is known (Burnstock and Kennedy, 2011). When ATP binds, the pore opens within milliseconds, allowing the cations to flow. P2X receptors are expressed in both central and peripheral neurons where they are involved in neuromuscular and synaptic neurotransmission and neuromodulation. They are also expressed in most types of nonneuronal cells and mediate a wide range of actions, such as contraction of smooth muscle, secretion and immunomodulation. Changes in the expression of P2X receptors have been characterized in many pathological conditions of the cardiovascular, gastrointestinal, respiratory, and urinogenital systems and in the brain and special senses. The therapeutic potential of P2X receptor agonists and antagonists is currently being investigated in a range of disorders, including chronic neuropathic and inflammatory pain, depression, cystic fibrosis, dry eye, irritable bowel syndrome, interstitial cystitis, dysfunctional urinary bladder, and cancer.

Hattori and Gouaux (2012) reported the crystal structure of the zebrafish P2X(4) receptor in complex with ATP and a new structure of the apo receptor. The agonist-bound structure reveals an ATP-binding motif and an open ion channel. ATP binding induces cleft closure of the nucleotide-binding pocket, flexing of the lower body β-sheet and a radial expansion of the extracellular vestibule. The structural widening of the extracellular vestibule is directly coupled to the opening of the ion channel pore by way of an iris-like expansion of the transmembrane helices. In mammals, lithocholic acid inhibits P2X2 and potentiates P2X4 receptor channel gating (Sivcev et al. 2020).

Phosphoinositides modulate the functions of most P2X receptor channels in neurons and glia. A dual polybasic motif has been shown to determine phosphoinositide binding and regulation in members of the P2X channel family (Bernier et al., 2012). Modeling has provided insight into the ligand-binding properties of P2X receptors (Dal Ben et al. 2015). Three distinct roles for P2X7 during adult neurogenesis have been demonstrated, and these depend on the extracellular ATP concentrations: (i) P2X7 receptors can form transmembrane pores leading to cell death, (ii) P2X7 receptors can regulate rates of proliferation, likely via calcium signalling and (iii) P2X7 can function as scavenger receptors in the absence of ATP, allowing neural progenitor cells (NPCs) to phagocytose apoptotic NPCs during neurogenesis (Leeson et al. 2018).

Cys loop, glutamate, and P2X receptors are ligand-gated ion channels (LGICs) with 5, 4, and 3 protomers, respectively. Agonists and competitive antagonists apparently induce opposite motions of the binding pocket (Du et al., 2012b). Agonists, usually small, induce closure of the binding pocket, leading to opening of the channel pore, whereas antagonists, usually large, induce opening of the binding pocket, thereby stabilizing the closed pore. Both P2XRs and 5-HT3Rs, are modulated by pharmacologically relevant concentrations of ethanol, with inhibition or stimulation of P2XR subtypes and stimulation of 5-HT3Rs, respectively (Davies et al. 2006).

The strong expression of ATP-gated P2X3 receptors by a subpopulation of sensory neurons indicates the important role of these membrane proteins in nociceptive signaling in health and disease, especially when the latter is accompanied by chronic pain syndromes. These receptors exist mainly as trimeric homomers, and, in part, as heteromers (assembly of two P2X3 subunits with one P2X2). Recent investigations have suggested distinct molecular determinants responsible for agonist binding and channel opening for transmembrane flux of sodium, calcium and potassium ions. Trimeric P2X3 receptors are rapidly activated by ATP and can be strongly desensitized in the continuous presence of the agonist. Endogenous substances, widely thought to be involved in triggering pain, especially in pathological conditions, can potently modulate the expression and function of P2X3 receptors, with differential changes in response amplitude, desensitization and recovery. Strong facilitation of P2X3 receptor function is induced by enodogenous substances like the neuropeptide calcitonin gene-related peptide and the neurotrophins nerve growth factor and brain-derived neurotrophic factor. These substances possess distinct mechanisms of action on P2X3 receptors, generally attributable to discrete phosphorylation of N- or C-terminal P2X3 domains (Fabbretti and Nistri, 2012).

Two structural classes of pore-opening mechanisms have been established: bending of pore-lining helices in the case of tetrameric cation channels, and tilting of such helices in mechanosensitive channels. Expansion of the gate region in the external pore in P2X receptors is accompanied by a narrowing of the inner pore, indicating that pore-forming helices straighten on ATP binding to open the channel (Li et al., 2010). This pore-opening mechanism has implications for the role of subunit interfaces in the gating mechanism and points to a role of the internal pore in ion permeation. Amino terminal residues are involved in lipid, cholesterol and lipid raft regulation of P2X1 (Allsopp et al. 2010).

P2X2 has a voltage-dependent gating property even though it lacks a canonical voltage sensor. It is a trimer in which each subunit has two transmembrane helices and a large extracellular domain. The three inter-subunit ATP binding sites are linked to the pore forming transmembrane (TM) domains by beta-strands. Structural rearrangements of the linker region of the P2X2 receptor channel are induced not only by ligand binding but also by membrane potential change (Keceli and Kubo 2014). Knowledge about P2X receptor activation, especially focusing on the mechanisms underlying ATP-binding, conformational changes in the extracellular domain, and channel gating and desensitization, has been reviewed (Kawate 2017).

Ectodomain shedding of integral membrane receptors results in the release of soluble molecules and modification of the transmembrane regions of these receptors to mediate or modulate extracellular and intracellular signalling. Ectodomain shedding is stimulated by a variety of mechanisms, including the activation of P2 receptors by extracellular nucleotides. P2 receptor-mediated shedding involves P2 receptors, P2X7 (TC# 1.A.7.1.3) and P2Y2 (TC# 9.A.14.13.16), and the sheddases, ADAM10 (Meprin A, 701 aas and 2 TMSs, N- and C-termini; Q16820) and ADAM17 (Disintegrin, 824 aas and 2 TMSs near the N- and C-termini; P78536; see subfamily 2 in TC Family 9.B.87) (Pupovac and Sluyter 2016).

The trimeric ATP-gated ion channel, the P2X receptor, has six TMSs, and three of them, the M2 helices, line the ion conduction pathway. Using molecular dynamics simulation, Li 2018 identified four conformational states of the TM domain that are associated with four types of packing between M2 helices. Packing in the extracellular half of the M2 helix produces closed conformations, while packing in the intracellular half produces both open and closed conformations. State transition is observed and supports a mechanism where iris-like twisting of the M2 helices switches the location of helical packing between the extracellular and intracellular halves of the helices. This twisting motion alters the position and orientation of residue side-chains relative to the pore and thereby influences the pore geometry and possibly ion permeation. Helical packing, on the other hand, may restrict the twisting motion and generate discrete conformational states (Li 2018).

P2X7 receptors are exceptionally versatile: in their canonical role they act as ATP-gated calcium channels and facilitate calcium-signaling cascades, exerting control over the cell via calcium-encoded sensory proteins and transcription factor activation. P2X7 also mediates transmembrane pore formation to regulate cytokine release and facilitate extracellular communication, and when persistently stimulated by high extracellular ATP levels, large P2X7 pores form, which induce apoptotic cell death through cytosolic ion dysregulation. As a scavenger receptor, P2X7 directly facilitates phagocytosis of the cellular debris that arises during neurogenesis (Leeson et al. 2019). P2X7 receptors amplify CNS damage in neurodegenerative diseases (Illes 2020).

In response to extracellular ATP, the purinergic receptor P2X7 mediates various biological processes, including phosphatidylserine (PtdSer) exposure, phospholipid scrambling, dye uptake, ion transport, and interleukin (IL)-1beta production. A transmembrane protein, 'Essential for reactive oxygen species' (Eros) is a necessary protein for P2X7 expression (Ryoden et al. 2020). An Eros-null mouse T cell line lost the ability to expose PtdSer, to scramble phospholipids, and to internalize a dye, YO-PRO-1, and Ca2+. The eros-null mutation abolished the ability of macrophages to secrete IL-1beta in response to ATP. Eros is localized to the endoplasmic reticulum and functions as a chaperone for NADPH oxidase components. Similarly, Eros at the endoplasmic reticulum transiently associates with P2X7 to promote the formation of a stable homotrimeric complex of P2X7. Thus, Eros acts as a chaperone not only for NADPH oxidase, but also for P2X7, and it contributes to the innate immune reaction (Ryoden et al. 2020).

The known seven mammalian receptor (R) subunits (P2X1-7) form cationic channels gated by ATP. Three subunits compose a receptor-channel. Each subunit is a polypeptide consisting of two TMSs (TMS1 and TMS2), intracellular N- and C-termini, and a bulky extracellular loop. Crystallization allowed the identification of the 3D-structure and gating cycle of P2XRs (Illes et al. 2020). The agonist binding pocket is located at the intersection of two neighboring subunits. In addition to the mammalian P2XRs, their primitive ligand-gated counterparts with little structural similarity have been cloned. Medicinal chemistry supplied a range of subtype selective antagonists as well as positive and negative allosteric modulators. Knockout mice and selective antagonists helped to identify pathological functions due to defective P2XRs, such as male infertility (P2X1), hearing loss (P2X2), pain/cough (P2X3), neuropathic pain (P2X4), inflammatory bone loss (P2X5), and faulty immune reactions (P2X7) (Illes et al. 2020). P2X6 acts as a physiological regulator of P2X4 receptor functions when the two receptors form heteroreceptors (Padilla et al. 2016). Also, P2X2/P2X4/P2X6 heterotrimeric receptors can occur (Antonio et al. 2014).

Seven subtypes of P2X receptor channels have been identified in mammals that can form both homomeric and heteromeric channels. P2X1-4 and P2X7 receptor channels are cation-selective, whereas P2X5 has been reported to have both cation and anion permeability. P2X receptor channel structures reveal that each subunit is comprised of two transmembrane helices, with both N-and C-termini on the intracellular side of the membrane and a large extracellular domain that contains the ATP binding sites at subunit interfaces. Structures of ATP-bound P2X receptors with the activation gate open revealed the presence of a cytoplasmic cap over the central ion permeation pathway, leaving lateral fenestrations that may be largely buried within the membrane as potential pathways for ions to permeate the intracellular end of the pore. Tam et al. 2023 identified a critical residue within the intracellular lateral fenestrations that is readily accessible to thiol-reactive compounds from both sides of the membrane and where substitutions influence the relative permeability of the channel to cations and anions. Thus, ions can enter or exit the internal pore through lateral fenestrations that play a critical role in determining the ion selectivity of P2X receptor channels.

Macropore formation and current facilitation are intriguing phenomena associated with ATP-gated P2X7 receptors (P2X7). Macropores are large pores formed in the cell membrane that allow the passage of large molecules. Evidence suggests two alternative pathways: direct entry through the P2X7 pore itself, and an indirect pathway triggered by P2X7 activation involving additional proteins, such as TMEM16F channel/scramblase. On the other hand, current facilitation refers to the progressive increase in current amplitude and activation kinetics observed with prolonged or repetitive exposure to ATP. Various mechanisms, including the activation of chloride channels and intrinsic properties of P2X7, have been proposed to explain this phenomenon. Cevoli et al. 2023 presented an overview of P2X7 current facilitation and macropore formation, proposing mechanistic models that may offer fresh insights into these processes.

The generalized transport reaction is:

Me+ (out) Me+ (in).